Regulated operon: rnhC
Species: Bacillus subtilis 168
Database: DBTBS 4.1

Genes
Genes Synonyms Direction Genome position Function COG ID
rnhC ysgB + 2926031..2926972 COG1039L

Operon evidence: Genome analysis; upstream and downstream genes are on the opposite strand
Reference: Wipat A, et al. (1996)

Promoters

No Data

Terminator

Terminator sequence Absolute position Position from stop codon Free energy [kcal/mol] Downstream of
AAAAAGCTTGCAGATTTCTCTGCAAGCTTTTTTATCAGCCTC
     >>>>>>>>>    <<<<<<<<<
2926979..2927000
7..28
-16.1
rnhC
